A lipid-related gene of Danio rerio (LIPID MAPS Proteome Database).

Similarity: Belongs to the OSBP family.
GO process: lipid transport (IEA)
Domains: Oxysterol-binding protein; Oxysterol-binding protein, conserved site; Pleckstrin homology domain; Pleckstrin homology-like domain

This is si:ch211-106a19.1, si:ch211-106a19.1 (Danio rerio).